Pathway: pyridoxal 5'-phosphate biosynthesis
Organism: Staphylococcus aureus (strain JH1)

Class: Cofactor biosynthesis

Member: Pyridoxal 5'-phosphate synthase subunit PdxS, gene pdxS (SaurJH1_0555), UniProt A6TYZ5, EC 4.3.3.6
  aldehydo-D-ribose 5-phosphate + D-glyceraldehyde 3-phosphate + L-glutamine = pyridoxal 5'-phosphate + L-glutamate + phosphate + 3 H2O + H(+) [RHEA:31507]
  Function: Catalyzes the formation of pyridoxal 5'-phosphate from ribose 5-phosphate (RBP), glyceraldehyde 3-phosphate (G3P) and ammonia. The ammonia is provided by the PdxT subunit. Can also use ribulose 5-phosphate and dihydroxyacetone phosphate as substrates, resulting from enzyme-catalyzed isomerization of RBP and G3P, respectively.
  Evidence for the pathway: by sequence model
Member: Pyridoxal 5'-phosphate synthase subunit PdxT, gene pdxT (SaurJH1_0556), UniProt A6TYZ6, EC 4.3.3.6, 3.5.1.2
  aldehydo-D-ribose 5-phosphate + D-glyceraldehyde 3-phosphate + L-glutamine = pyridoxal 5'-phosphate + L-glutamate + phosphate + 3 H2O + H(+) [RHEA:31507]
  L-glutamine + H2O = L-glutamate + NH4(+) [RHEA:15889]
  Evidence for the pathway: by sequence model
